Reaction: diphosphate (MNXM11) + H(+) (MNXM1) + glutamyl-queuosine34 in tRNAAsp (MNXM22245) + AMP (MNXM728294) = ATP (MNXM3) + tRNAs-Asp-with-queuosine (MNXM722287) + L-glutamate (MNXM741173)
Mass and charge balanced.
Compounds:
- diphosphate (MNXM11; chebi:33019), HO7P2, charge -3, SMILES [H]OP(=O)([O-])OP(=O)([O-])[O-]
- H(+) (MNXM1; mnx:PROTON), H, charge 1, SMILES [H+]
- glutamyl-queuosine34 in tRNAAsp (MNXM22245; metacycM:tRNAs-with-glutamylated-queuosine), C22H27N6O16P2*2, charge -3, SMILES [*]OP(=O)([O-])OC[C@H]1O[C@@H](N2C=C(C[NH2+]C3C=C[C@H](N[C@@H](CCC(=O)[O-])C(=O)[O-])[C@@H]3O)C3=C2N=C(N)NC3=O)[C@H](O)[C@@H]1OP(=O)([O-])O[*]
- AMP (MNXM728294; chebi:456215), C10H12N5O7P, charge -2, SMILES NC1=NC=NC2=C1N=CN2[C@@H]1O[C@H](COP(=O)([O-])[O-])[C@@H](O)[C@H]1O
- ATP (MNXM3; chebi:30616), C10H12N5O13P3, charge -4, SMILES NC1=NC=NC2=C1N=CN2[C@@H]1O[C@H](COP(=O)([O-])OP(=O)([O-])OP(=O)([O-])[O-])[C@@H](O)[C@H]1O
- tRNAs-Asp-with-queuosine (MNXM722287; seedM:cpd28597), C17H21N5O13P2*2, charge -2, SMILES [*]OP(=O)([O-])OC[C@H]1O[C@@H](N2C=C(CNC3C=C[C@H](O)[C@@H]3O)C3=C2N=C(N)NC3=O)[C@H](O)[C@@H]1OP(=O)([O-])O[*]
- L-glutamate (MNXM741173; chebi:29985), C5H8NO4, charge -1, SMILES [NH3+][C@@H](CCC(=O)[O-])C(=O)[O-]

The same reaction in each source database:
- ModelSEED: ATP + L-Glutamate + tRNAs-Asp-with-queuosine = PPi + AMP + 3 H+ + tRNAs-with-glutamylated-queuosine

Names: tRNA-queuosine glutamyltransferase; RXN0-5422.c
EC numbers: 2.4.1.-
Source identifiers: ModelSEED rxn26345
MetaNetX MNXR177705
